EC 1.4.3.26: pre-mycofactocin synthase

Class: Oxidoreductases (EC 1.-.-.-) > Acting on the CH-NH2 group of donors (EC 1.4.-.-) > With oxygen as acceptor (EC 1.4.3.-)
Reaction catalysed:
- 3-amino-5-[(4-hydroxyphenyl)methyl]-4,4-dimethyl-2-pyrrolidin-2-one + O2 + H2O = pre-mycofactocin + H2O2 + NH4(+)
Rhea reactions: 3-amino-5-[(4-hydroxyphenyl)methyl]-4,4-dimethyl-2-pyrrolidin-2-one + O2 + H2O = pre-mycofactocin + H2O2 + NH4(+) (RHEA:65508)
Comments:
- A flavoprotein (FMN).
- The enzyme participates in the biosynthesis of the enzyme cofactor mycofactocin.
- The enzyme uses oxygen as an electron source to oxidize a C-N bond, followed by spontaneous exchange with water to form an alpha-keto moiety on the resulting molecule.
Cofactors recorded on its proteins: FMN (4)

Swiss-Prot proteins (4 in 4 organisms):
- Mycobacterium tuberculosis (strain ATCC 25618 / H37Rv): mftD (P9WND7)
- Mycobacterium tuberculosis (strain CDC 1551 / Oshkosh): mftD (P9WND6)
- Mycobacterium ulcerans (strain Agy99): mftD (A0PM50)
- Mycolicibacterium smegmatis (strain ATCC 700084 / mc(2)155) (Mycobacterium smegmatis): mftD (A0QSB9)
